A compound

## Properties
Formula: C11H10O5
Exact mass: 222.0528
Mol weight: 222.19

## Reactions
1,2-Dihydroxy-7-hydroxymethylnaphthalene + Oxygen <=> this compound (R06932, EC 1.13.-.-)
this compound <=> 2-Hydroxy-4-hydroxymethylbenzalpyruvate (R06933, EC 5.3.99.-)

## Pathways
Naphthalene degradation (map00626)
Microbial metabolism in diverse environments (map01120)

Name of this compound: 2-Hydroxy-7-hydroxymethylchromene-2-carboxylate
KEGG compound C14106

## Cross-references
CAS: 156605-24-2
PubChem: 854342
NIKKAJI: J2.787.878D
